Transport (pathway)

ModelSEED model template for core metabolism, version 6. Each reaction is followed by the functional roles that bring it into a model.

H2O [extracellular] <=> H2O [cytosol] (rxn05319; spontaneous)
  requires: Aquaporin Z
CO2 [extracellular] <=> CO2 [cytosol] (rxn05467; spontaneous)
O2 [extracellular] => O2 [cytosol] (rxn05468; spontaneous)
ADP [cytosol] + Phosphate [cytosol] + 4 H+ [extracellular] <=> H2O [cytosol] + ATP [cytosol] + 3 H+ [cytosol] (rxn08173; conditional)
  requires: (ATP synthase B chain (EC 3.6.3.14) AND ATP synthase F0 sector subunit a (EC 3.6.3.14) AND ATP synthase beta chain (EC 3.6.3.14) AND ATP synthase A chain (EC 3.6.3.14) AND ATP synthase F0 sector subunit c (EC 3.6.3.14) AND ATP synthase delta chain (EC 3.6.3.14) AND ATP synthase alpha chain (EC 3.6.3.14) AND ATP synthase F0 sector subunit b' (EC 3.6.3.14) AND ATP synthase protein I AND ATP synthase epsilon chain (EC 3.6.3.14) AND ATP synthase C chain (EC 3.6.3.14) AND ATP synthase gamma chain (EC 3.6.3.14)) OR ATP synthase beta chain-like protein OR ATP synthase alpha chain-like protein
DMSO [extracellular] + Menaquinol 8 [cytosol] => H2O [extracellular] + Methyl sulfide [extracellular] + Menaquinone 8 [cytosol] (rxn08355; conditional)
  requires: Anaerobic dimethyl sulfoxide reductase chain A (EC 1.8.5.3) AND Anaerobic dimethyl sulfoxide reductase chain B (EC 1.8.5.3), iron-sulfur binding subunit AND Anaerobic dimethyl sulfoxide reductase chain B (EC 1.8.5.3) AND Anaerobic dimethyl sulfoxide reductase chain C (EC 1.8.5.3) AND Anaerobic dimethyl sulfoxide reductase chain A (EC 1.8.5.3), molybdopterin-binding domain AND Anaerobic dimethyl sulfoxide reductase chain C (EC 1.8.5.3), anchor subunit
Succinate [extracellular] + 2 H+ [extracellular] => Succinate [cytosol] + 2 H+ [cytosol] (rxn09269; conditional)
  requires: Aerobic C4-dicarboxylate transporter for fumarate, L-malate, D-malate, succunate, aspartate
NADH [cytosol] + NADP [cytosol] + 2 H+ [extracellular] => NAD [cytosol] + NADPH [cytosol] + 2 H+ [cytosol] (rxn09295; conditional)
  requires: NAD(P) transhydrogenase subunit beta (EC 1.6.1.2) AND NAD(P) transhydrogenase C-domain of subunit alpha (EC 1.6.1.2) AND NAD(P) transhydrogenase alpha subunit (EC 1.6.1.2) AND NAD(P) transhydrogenase N-domain of subunit alpha (EC 1.6.1.2) AND Soluble pyridine nucleotide transhydrogenase (EC 1.6.1.1)
H+ [extracellular] + (CH3)3NO [extracellular] + Menaquinol 8 [cytosol] => H2O [extracellular] + (CH3)3N [extracellular] + Menaquinone 8 [cytosol] (rxn09314; conditional)
  requires: Cytochrome c-type protein TorC OR Trimethylamine-N-oxide reductase (EC 1.6.6.9) OR Cytochrome c-type protein TorY OR Trimethylamine-N-oxide reductase associated c-type cytochrome, TorY OR Trimethylamine-N-oxide reductase associated c-type cytochrome, TorC
(CH3)3N [cytosol] <=> (CH3)3N [extracellular] (rxn09318; conditional)
  requires: Trimethylamine permease
Pyruvate [extracellular] + H+ [extracellular] <=> Pyruvate [cytosol] + H+ [cytosol] (rxn05469; universal)
  requires: Pyruvate:H+ symporter BtsT
Acetate [extracellular] + H+ [extracellular] <=> Acetate [cytosol] + H+ [cytosol] (rxn05488; universal)
  requires: Succinate-acetate/proton symporter SatP
H+ [extracellular] + Ethanol [cytosol] => H+ [cytosol] + Ethanol [extracellular] (rxn05553; gapfilling)
Ethanol [cytosol] <=> Ethanol [extracellular] (rxn08428; spontaneous)
H+ [extracellular] + D-Lactate [extracellular] <=> H+ [cytosol] + D-Lactate [cytosol] (rxn08350; universal)
H2S [cytosol] <=> H2S [extracellular] (rxn08689; spontaneous)
H2 [cytosol] <=> H2 [extracellular] (rxn08691; spontaneous)
2 H+ [cytosol] + H2 [cytosol] + Ubiquinone-8 [cytosol] => 2 H+ [extracellular] + Ubiquinol-8 [cytosol] (rxn08734; conditional)
  requires: Uptake [NiFe] hydrogenase, large subunit HyaB (EC 1.12.99.6) AND Formate hydrogenlyase subunit 3 AND Formate hydrogenlyase subunit 4 AND Uptake hydrogenase large subunit (EC 1.12.99.6) AND Formate hydrogenlyase subunit 2 AND Formate hydrogenlyase subunit 6 AND Uptake [NiFe] hydrogenase, small subunit HyaA (EC 1.12.99.6) AND Formate hydrogenlyase subunit 5 AND Ni/Fe-hydrogenase 2 small subunit HybO (EC 1.12.99.6) AND Cytochrome d ubiquinol oxidase subunit I (EC 1.10.3.-) AND Formate hydrogenlyase subunit 7 AND Ni/Fe-hydrogenase 2 large subunit HybC (EC 1.12.99.6) AND Ni,Fe-hydrogenase III medium subunit AND Uptake hydrogenase small subunit precursor (EC 1.12.99.6) AND Formate hydrogenlyase complex 3 iron-sulfur protein AND Ni,Fe-hydrogenase I cytochrome b subunit
H+ [extracellular] + Nitrate [cytosol] + Ubiquinol-8 [cytosol] => H2O [cytosol] + Nitrite [cytosol] + Ubiquinone-8 [cytosol] + H+ [cytosol] (rxn09001; conditional)
  requires: Assimilatory nitrate reductase large subunit (EC:1.7.99.4) AND Ferredoxin-type protein NapG (periplasmic nitrate reductase) AND Respiratory nitrate reductase beta chain (EC 1.7.99.4) AND Respiratory nitrate reductase gamma chain (EC 1.7.99.4) AND Respiratory nitrate reductase subunit, conjectural (EC 1.7.99.4) AND Polyferredoxin NapH (periplasmic nitrate reductase) AND Cytochrome c-type protein NapC AND Respiratory nitrate reductase delta chain (EC 1.7.99.4) AND Periplasmic nitrate reductase (EC 1.7.99.4) AND Respiratory nitrate reductase alpha chain (EC 1.7.99.4)
Nitrite [cytosol] + Nitrate [extracellular] <=> Nitrite [extracellular] + Nitrate [cytosol] (rxn09004; conditional)
  requires: Nitrate/nitrite transporter OR Nitrate/nitrite transporter NarK OR Nitrate/nitrite transporter NarK/U OR Nitrate/nitrite transporter NarT OR Nitrate/nitrite transporter NarU OR Nitrate/nitrite transporter NarK/U 1 OR Uncharacterized MFS-type transporter MSMEG_0433, NarK/U family OR Nitrate/nitrite transporter CHU_1319, NarK/U family
H+ [extracellular] + Nitrate [cytosol] + Menaquinol 8 [cytosol] => H2O [cytosol] + Nitrite [cytosol] + Menaquinone 8 [cytosol] + H+ [cytosol] (rxn09003; conditional)
  requires: Respiratory nitrate reductase beta chain (EC 1.7.99.4) AND Respiratory nitrate reductase gamma chain (EC 1.7.99.4) AND Respiratory nitrate reductase delta chain (EC 1.7.99.4) AND Assimilatory nitrate reductase large subunit (EC:1.7.99.4) AND Periplasmic nitrate reductase (EC 1.7.99.4) AND Respiratory nitrate reductase alpha chain (EC 1.7.99.4)
Nitrous oxide [cytosol] <=> Nitrous oxide [extracellular] (rxn08966; spontaneous)
NO [cytosol] <=> NO [extracellular] (rxn09008; spontaneous)
Methane [extracellular] <=> Methane [cytosol] (rxn10471; spontaneous)
Methanol [extracellular] <=> Methanol [cytosol] (rxn10570; spontaneous)
N2 [extracellular] => N2 [cytosol] (rxn10577; spontaneous)
BDOH [cytosol] <=> BDOH [extracellular] (rxn11322; spontaneous)
2 H+ [cytosol] + 2 Cytochrome c3+ [cytosol] + Ubiquinol-8 [cytosol] <=> 4 H+ [extracellular] + 2 Cytochrome c2+ [cytosol] + Ubiquinone-8 [cytosol] (rxn13689; gapfilling)
  requires: Ubiquinol-cytochrome C reductase iron-sulfur subunit (EC 1.10.2.2) AND Ubiquinol--cytochrome c reductase, cytochrome B subunit (EC 1.10.2.2) AND Ubiquinol-cytochrome C reductase, cytochrome C1 subunit
Ubiquinol-8 [cytosol] + 2 Cytochrome c3+ [cytosol] => 2 H+ [extracellular] + Ubiquinone-8 [cytosol] + 2 Cytochrome c2+ [cytosol] (rxn14412; conditional)
  requires: Ubiquinol-cytochrome C reductase iron-sulfur subunit (EC 1.10.2.2) AND Ubiquinol--cytochrome c reductase, cytochrome B subunit (EC 1.10.2.2)
3 H+ [extracellular] + Nitrate [cytosol] + Cytochrome c2+ [cytosol] => H2O [cytosol] + Nitrite [cytosol] + Cytochrome c3+ [cytosol] (rxn14427; conditional)
  requires: Respiratory nitrate reductase beta chain (EC 1.7.99.4) AND Respiratory nitrate reductase gamma chain (EC 1.7.99.4) AND Respiratory nitrate reductase delta chain (EC 1.7.99.4) AND Respiratory nitrate reductase subunit, conjectural (EC 1.7.99.4) AND Assimilatory nitrate reductase large subunit (EC:1.7.99.4) AND Periplasmic nitrate reductase precursor (EC 1.7.99.4) AND Nitrate reductase cytochrome c550-type subunit AND Periplasmic nitrate reductase (EC 1.7.99.4) AND Respiratory nitrate reductase alpha chain (EC 1.7.99.4)
Menaquinol 8 [cytosol] + Cytochrome c3+ [cytosol] => 2 H+ [extracellular] + Menaquinone 8 [cytosol] + Cytochrome c2+ [cytosol] (rxn14414; conditional)
  requires: Menaquinone-cytochrome c reductase, cytochrome B subunit AND Menaquinone-cytochrome C reductase iron-sulfur subunit AND Menaquinone-cytochrome C oxidoreductase, cytochrome C subunit
Ubiquinol-8 [cytosol] + Cytochrome-bd-ox [cytosol] => 2 H+ [extracellular] + Ubiquinone-8 [cytosol] + Cytochrome-bd-red [cytosol] (rxn14418; conditional)
  requires: Cytochrome d ubiquinol oxidase subunit II (EC 1.10.3.-) AND Cytochrome d ubiquinol oxidase subunit I (EC 1.10.3.-)
0.5 O2 [cytosol] + 4 H+ [cytosol] + Cytochrome-bd-red [cytosol] => H2O [cytosol] + 2 H+ [extracellular] + Cytochrome-bd-ox [cytosol] (rxn14419; conditional)
  requires: Cytochrome d ubiquinol oxidase subunit II (EC 1.10.3.-) AND Cytochrome d ubiquinol oxidase subunit I (EC 1.10.3.-)
Menaquinol 8 [cytosol] + Cytochrome-bd-ox [cytosol] => 2 H+ [extracellular] + Menaquinone 8 [cytosol] + Cytochrome-bd-red [cytosol] (rxn14420; conditional)
  requires: Cytochrome d ubiquinol oxidase subunit II (EC 1.10.3.-) AND Cytochrome d ubiquinol oxidase subunit I (EC 1.10.3.-)
Ubiquinol-8 [cytosol] + Cytochrome-bo-ox [cytosol] => 2 H+ [extracellular] + Ubiquinone-8 [cytosol] + Cytochrome-bo-red [cytosol] (rxn14421; conditional)
  requires: Cytochrome O ubiquinol oxidase subunit I (EC 1.10.3.-) AND Cytochrome O ubiquinol oxidase subunit II (EC 1.10.3.-) AND Cytochrome O ubiquinol oxidase subunit IV (EC 1.10.3.-) AND Cytochrome O ubiquinol oxidase subunit III (EC 1.10.3.-)
0.5 O2 [cytosol] + 4 H+ [cytosol] + Cytochrome-bo-red [cytosol] => H2O [cytosol] + 2 H+ [extracellular] + Cytochrome-bo-ox [cytosol] (rxn14422; conditional)
  requires: Cytochrome O ubiquinol oxidase subunit I (EC 1.10.3.-) AND Cytochrome O ubiquinol oxidase subunit II (EC 1.10.3.-) AND Cytochrome O ubiquinol oxidase subunit IV (EC 1.10.3.-) AND Cytochrome O ubiquinol oxidase subunit III (EC 1.10.3.-)
Menaquinol 8 [cytosol] + Cytochrome-aa-ox [cytosol] => 2 H+ [extracellular] + Menaquinone 8 [cytosol] + Cytochrome-aa-red [cytosol] (rxn14423; conditional)
  requires: Cytochrome aa3-600 menaquinol oxidase subunit III AND Cytochrome aa3-600 menaquinol oxidase subunit II AND Cytochrome aa3-600 menaquinol oxidase subunit IV AND Cytochrome aa3-600 menaquinol oxidase subunit I
0.5 O2 [cytosol] + 4 H+ [cytosol] + Cytochrome-aa-red [cytosol] => H2O [cytosol] + 2 H+ [extracellular] + Cytochrome-aa-ox [cytosol] (rxn14424; conditional)
  requires: Cytochrome aa3-600 menaquinol oxidase subunit III AND Cytochrome aa3-600 menaquinol oxidase subunit II AND Cytochrome aa3-600 menaquinol oxidase subunit IV AND Cytochrome aa3-600 menaquinol oxidase subunit I
Ubiquinol-8 [cytosol] + Cytochrome-cbb-ox [cytosol] => 2 H+ [extracellular] + Ubiquinone-8 [cytosol] + Cytochrome-cbb-red [cytosol] (rxn14425; conditional)
  requires: Type cbb3 cytochrome oxidase biogenesis protein CcoH AND Cytochrome c oxidase (cbb3-type) subunit CcoN (EC 1.9.3.1) AND Type cbb3 cytochrome oxidase biogenesis protein CcoG, involved in Cu oxidation AND Cytochrome c oxidase (cbb3-type) subunit CcoQ (EC 1.9.3.1) AND Type cbb3 cytochrome oxidase biogenesis protein CcoI AND Cytochrome c oxidase (cbb3-type) subunit CcoO (EC 1.9.3.1) AND Type cbb3 cytochrome oxidase biogenesis protein CcoS, involved in heme b insertion AND Cytochrome c oxidase (cbb3-type) subunit CcoP (EC 1.9.3.1)
0.5 O2 [cytosol] + 4 H+ [cytosol] + Cytochrome-cbb-red [cytosol] => H2O [cytosol] + 2 H+ [extracellular] + Cytochrome-cbb-ox [cytosol] (rxn14426; conditional)
  requires: Type cbb3 cytochrome oxidase biogenesis protein CcoH AND Cytochrome c oxidase (cbb3-type) subunit CcoN (EC 1.9.3.1) AND Type cbb3 cytochrome oxidase biogenesis protein CcoG, involved in Cu oxidation AND Cytochrome c oxidase (cbb3-type) subunit CcoQ (EC 1.9.3.1) AND Type cbb3 cytochrome oxidase biogenesis protein CcoI AND Cytochrome c oxidase (cbb3-type) subunit CcoO (EC 1.9.3.1) AND Type cbb3 cytochrome oxidase biogenesis protein CcoS, involved in heme b insertion AND Cytochrome c oxidase (cbb3-type) subunit CcoP (EC 1.9.3.1)
Methanamine [cytosol] <=> Methanamine [extracellular] (rxn31759; conditional)
  requires: Monomethylamine permease
(CH3)2NH [cytosol] <=> (CH3)2NH [extracellular] (rxn33011; conditional)
  requires: Dimethylamine permease
n-Butanol [cytosol] <=> n-Butanol [extracellular] (rxn39175; spontaneous)